2,3',4,4',5-Pentachlorobiphenyl
KEGG compound C18118
Also called: PCB 118

[Properties]
* Formula: C12H5Cl5
* Exact mass: 323.8834
* Mol weight: 326.42

[Pathways]
* Dioxin degradation (map00621)

[Classification]
* Endocrine disrupting compounds > Dioxins and dioxin-like compounds > Mono-ortho PCBs

[Cross-references]
* CAS: 31508-00-6
* PubChem: 96024335
* ChEBI: 81520
* NIKKAJI: J126.396J
